MNXR102754: PI4P3K 18 0 18 2

Reaction: Pail4p hs 18 0 18 2 + ATP = Pail34p hs 18 0 18 2 + ADP
Not balanced or not checked.
Compounds:
- Pail4p hs 18 0 18 2 (MNXM147572; biggM:pail4p_hs_18_0_18_2)
- ATP (MNXM3; chebi:30616), C10H12N5O13P3, charge -4, SMILES NC1=NC=NC2=C1N=CN2[C@@H]1O[C@H](COP(=O)([O-])OP(=O)([O-])OP(=O)([O-])[O-])[C@@H](O)[C@H]1O
- Pail34p hs 18 0 18 2 (MNXM148400; biggM:pail34p_hs_18_0_18_2)
- ADP (MNXM40333; chebi:456216), C10H12N5O10P2, charge -3, SMILES NC1=NC=NC2=C1N=CN2[C@@H]1O[C@H](COP(=O)([O-])OP(=O)([O-])[O-])[C@@H](O)[C@H]1O

The same reaction in each source database:
- BiGG PI4P3K_18_0_18_2 (PI4P3K 18 0 18 2): ADP C10H12N5O10P2 + H+ + Pail34p hs 18 0 18 2[c] = ATP C10H12N5O13P3 + Pail4p hs 18 0 18 2[c]
